GDP-L-gulose (cpd14654) in ModelSEED biochemistry

formula C16H23N5O16P2, charge -2, mass 603.0; SMILES Nc1nc2c(ncn2C2O[C@H](COP(=O)([O-])OP(=O)([O-])O[C@H]3O[C@@H](CO)[C@@H](O)[C@H](O)[C@@H]3O)[C@@H](O)[C@H]2O)c(=O)[nH]1; InChIKey MVMSCBBUIHUTGJ-KTEPSGLNSA-L

Synonyms: GDP-beta-L-gulose

KEGG C15925; MetaCyc CPD-7078; ChEBI 149550

Formed in:
- GDP-mannose <=> GDP-L-gulose (rxn07487, EC 5.1.3.-, 5.1.3.18)
Consumed in:
- GDP-L-gulose <=> GDP-L-galactose (rxn07488, EC 5.1.3.-)
- Phosphate + GDP-L-gulose <=> GDP + H+ + L-Gulose 1-phosphate (rxn26774)